4-OH-2',3,3',4',5'-pentachlorobiphenyl
Mus musculus, Comparative Toxicogenomics Database, MeSH C501474

Effects on cell and tissue processes:
- 4-OH-2',3,3',4',5'-pentachlorobiphenyl results in increased positive regulation of membrane depolarization, in Neocortex, Neurons, Cells, Cultured (PMID 19924679)
- 4-OH-2',3,3',4',5'-pentachlorobiphenyl results in increased regulation of cytosolic calcium ion concentration, in Neocortex, Neurons, Cells, Cultured (PMID 19924679)
- Calcium deficiency inhibits the reaction [4-OH-2',3,3',4',5'-pentachlorobiphenyl results in increased regulation of cytosolic calcium ion concentration], in Neocortex, Neurons, Cells, Cultured (PMID 19924679)
- Nifedipine inhibits the reaction [4-OH-2',3,3',4',5'-pentachlorobiphenyl results in increased regulation of cytosolic calcium ion concentration], in Neocortex, Neurons, Cells, Cultured (PMID 19924679)
- Ryanodine inhibits the reaction [4-OH-2',3,3',4',5'-pentachlorobiphenyl results in increased regulation of cytosolic calcium ion concentration], in Neocortex, Neurons, Cells, Cultured (PMID 19924679)
- Tetrodotoxin inhibits the reaction [4-OH-2',3,3',4',5'-pentachlorobiphenyl results in increased regulation of cytosolic calcium ion concentration], in Neocortex, Neurons, Cells, Cultured (PMID 19924679)
- xestospongin C inhibits the reaction [4-OH-2',3,3',4',5'-pentachlorobiphenyl results in increased regulation of cytosolic calcium ion concentration], in Neocortex, Neurons, Cells, Cultured (PMID 19924679)
